Relations of Homo sapiens CDAN1 in Comparative Toxicogenomics Database, through Pathway Commons
This database curates links between chemicals and genes. Its gene-to-gene pairs are inferred by rule, often only because both genes are linked to the same chemical, so the cited papers may not show a direct effect.

CDAN1 has its expression controlled by PPARA [PMID 19710929].
CDAN1 has its state changed by AQP7 [PMID 11972053, 32406909]; AQP9 [PMID 11972053, 19341753, 32406909]; AS3MT [PMID 28537708, 32406909]; CTSL [PMID 23968587, 32406909]; GSTO1 [PMID 16930657, 32406909]; OGA; PNP [PMID 12928150, 19248796, 32406909]; SLCO1B1 [PMID 16479312, 32406909].
CDAN1 is affected by Aflatoxin B2 alpha [PMID 30157460]; FR900359 [PMID 37730182]; aristolochic acid A [PMID 33212167]; arsenite(3-) [PMID 32406909]; benzo[a]pyrene [PMID 27901495]; bisphenol A [PMID 29275510]; butanal [PMID 26079696]; caffeine [PMID 35688186]; chloropicrin [PMID 26352163]; cisplatin [PMID 27392435]; crocidolite asbestos [PMID 29523930]; deoxynivalenol [PMID 31863870]; doxorubicin [PMID 29803840]; enzyme inhibitor [PMID 23301498]; hydrogen peroxide [PMID 21179406]; leflunomide [PMID 28988120]; methyl methanesulfonate [PMID 23649840]; pirinixic acid [PMID 19710929]; sunitinib [PMID 31533062].
CDAN1 is in a complex with G3BP1.